jawsamycin biosynthetic gene cluster from Streptomyces roseoverticillatus (MIBiG BGC0001002)

Organism: Streptomyces roseoverticillatus (NCBI taxon 66429)
Biosynthetic class: NRPS, Type I; PKS
Locus: AB920328.1, positions 1629-14889
Annotation: completeness unknown, quality questionable.

Compounds
- jawsamycin: C32H43N3O6, 565.3152 Da; SMILES C[C@@H]1C[C@H]1/C=C\[C@H]2C[C@@H]2[C@@H]3C[C@H]3[C@H]4C[C@H]4[C@@H]5C[C@@H]5/C=C/C=C/C(=O)NC[C@H]6[C@@H]([C@H]([C@@H](O6)N7CCC(=O)NC7=O)O)O; bioactivity: antifungal; database ids pubchem:101991492

Genes, in cluster order
- jaw1 (BAO98802.1): putative reductase. predicted role: biosynthetic, additional; domain order PKS_KR
- jaw2 (BAO98803.1): putative N-acyltransferase
- jaw3 (BAO98804.1): putative regulator. predicted role: regulatory
- jaw4 (BAO98805.1): putative polyketide synthase. predicted role: biosynthetic; domain order PKS_KS(Hybrid-KS) - PKS_AT - PKS_DH - PKS_PP
- jaw5 (BAO98806.1): putative radical SAM enzyme. predicted role: biosynthetic, additional; domains PF04055
- jaw6 (BAO98807.1): putative ketoreductase. predicted role: biosynthetic, additional; domain order PKS_KR
- jaw7 (BAO98808.1): putative dioxygenase. predicted role: biosynthetic, additional; domain order TauD
- jaw8 (BAO98809.1): putative aminotransferase. predicted role: biosynthetic, additional; domain order Aminotran_3
- jaw9 (BAO98810.1): putative regulator. predicted role: other

References: PMID 24756819